Olfr980 (MGI:MGI:3030814)
Organism: Mus musculus
Type: Gene Ontology causal activity model

Annotated activities:
- Or10g9b acts causally upstream of or within sensory perception of smell [sequence alignment: PMID 14611657]
- Or10g9b acts causally upstream of or within G protein-coupled receptor signaling pathway [sequence alignment: PMID 14611657]
- Or10g9b has olfactory receptor activity [sequence alignment: PMID 14611657]
Other statements:
- Or10g9b (located in membrane) [sequence alignment: PMID 14611657]